lysine 2-monooxygenase
KEGG ortholog K00468
Symbol: davB
EC: 1.13.12.2

[Reactions catalysed]
* L-Lysine + Oxygen <=> 5-Aminopentanamide + CO2 + H2O (R00449)

[Pathways]
* Lysine degradation (map00310)
* Metabolic pathways (map01100)
* Microbial metabolism in diverse environments (map01120)

[Modules]
* Lysine degradation, bacteria, L-lysine => glutarate => succinate/acetyl-CoA (M00957)

[Functional classification]
* Enzymes > 1. Oxidoreductases > 1.13  Acting on single donors with incorporation of molecular oxygen (oxygenases) > 1.13.12  With incorporation of one atom of oxygen (internal monooxygenases or internal mixed-function oxidases) > 1.13.12.2  lysine 2-monooxygenase

[Cross-references]
* GO: 0050067

[References]
* Revelles O et al. Multiple and interconnected pathways for L-lysine catabolism in Pseudomonas putida KT2440. J Bacteriol 187:7500-10 (2005) doi:10.1128/JB.187.21.7500-7510.2005
